Regulated entity: ZRSR2/U2AF2
Type: complex
Organism: Homo sapiens
Identifier: SIGNOR-C81
Members: U2AF2, ZRSR2

Curated causal relations that act on it:
U2AF2 (Splicing factor U2AF 65 kDa subunit) is a component of ZRSR2/U2AF2 (complex).
  Evidence (PMID 9237760; Homo sapiens): Recognition of a functional 3' splice site in pre-mrna splicing requires a heterodimer of the proteins u2af65/u2af35.

ZRSR2 (U2 small nuclear ribonucleoprotein auxiliary factor 35 kDa subunit-related protein 2) is a component of ZRSR2/U2AF2 (complex).
  Evidence (PMID 9237760; Homo sapiens): Recognition of a functional 3' splice site in pre-mrna splicing requires a heterodimer of the proteins u2af65/u2af35.